tyvelose (cpd25669) in ModelSEED biochemistry

formula C6H12O4, charge 0, mass 148.0; SMILES C[C@@H](O)[C@@H](O)C[C@H](O)C=O; InChIKey GNTQICZXQYZQNE-SRQIZXRXSA-N

Synonyms: 3,6-dideoxy-D-mannose; 3,6-dideoxy-alpha-D-arabino-hexopyranose; 3,6-dideoxy-alpha-D-mannpyranose; alpha-tyvelopyranose

MetaCyc CPD-16417, CPD-9395

Formed in:
- H2O [inside] + ATP [inside] + tyvelose [outside] => ADP [inside] + Phosphate [inside] + H+ [inside] + tyvelose [inside] (rxn18427, EC 3.6.3.17)
- tyvelose [outside] <=> tyvelose [inside] (rxn29440)
- H+ [outside] + tyvelose [outside] <=> H+ [inside] + tyvelose [inside] (rxn29609)
- aldehydo-tyvelose <=> tyvelose (rxn44811)